Organism: Homo sapiens

Regulation collected from pathway and interaction resources:
AR (Androgen receptor) regulates transcription of [this gene product] [HTRIdb; PMID 20610535]
TP73 (Tumor protein p73) regulates transcription of [this gene product] [HTRIdb; PMID 21245298]
VHL (von Hippel-Lindau disease tumor suppressor) induces transcription of [this gene product] [TRRUST; PMID 9770531]
hsa-miR-1184 targets the mRNA of [this gene product] [miRTarBase; PMID 34234808]
Binding partners, no direction known: ATP5F1C [HPRD, SPIKE; PMID 16169070]; [this gene product] [HINT, HPRD; PMID 11493685, 23394791, 24103428, 25358084, 25758852, 26079542, 29503769, 30006175, 31682835, 31740053, 32971003, 35008553, 37022308]; CUX1 [HPRD, SPIKE; PMID 16169070]; CUX1 [HPRD, SPIKE; PMID 16169070]; KATNBL1 [HPRD, SPIKE; PMID 16169070, 17145710]; LGALS7 [HPRD, SPIKE; PMID 16169070]; MRPL9 [HPRD, SPIKE; PMID 16169070]; SGSM2 [HPRD, SPIKE; PMID 16169070]; TOE1 [HPRD, SPIKE; PMID 16169070]

Intercellular roles and location: adhesion, cell adhesion, cell surface, cell surface enzyme, extracellular, intracellular, plasma membrane, plasma membrane transmembrane, receptor, transmembrane, transmembrane predicted

Target: CA12
Identifier: O43570
Protein name: Carbonic anhydrase 12